Pathway figure: Biosynthesis of S-allyl-L-homocysteine (Sahc) using a re-directed metabolism of homocysteine in E
Paper: In-Cell Synthesis of Bioorthogonal Alkene Tag S-Allyl-Homocysteine and Its Coupling with Reprogrammed Translation. Saba Nojoumi, et al. Int J Mol Sci. 2019 May;20(9):2299. PMC6539321, F2
Candidate Homo sapiens genes, from OCR of the figure and alias matching: SLC29A1, TSHZ1, TAC1, TAC3, TAC4, SEMA6A, MARS1, MARS2

Caption: Biosynthesis of S-allyl-L-homocysteine (Sahc) using a re-directed metabolism of homocysteine in E. coli B834(DE3). In situ Sahc 4 production is simultaneously coupled with its residue-specific insertion as a response to all AUG codons in the mRNA sequence of recombinant target protein. The metX and metY genes are imported in E. coli [,] from methionine metabolism of C. glutamicum. MetX (metA homologue) encodes for homoserine O-acetyltransferase activity whereas metY (metB homologue) encodes O-acylhomoserine synthetase (thiolase), which catalyses the second step of the Met biosynthetic pathway of C. glutamicum [].
